Pathway figure: FAK/RhoA-regulated mTORC1 and AMPK pathways
Paper: Simulated microgravity inhibits cell focal adhesions leading to reduced melanoma cell proliferation and metastasis via FAK/RhoA-regulated mTORC1 and AMPK pathways. Xin Tan, et al. Sci Rep. 2018;8:3769. PMC5830577, F6

Caption: Schematic diagram presenting pathways where SMG-induced inhibition of focal adhesions suppresses FAK/RhoA activation and consequently the mTORC1 signaling and cell glycolysis while activating the AMPK pathway and inducing mitochondria biogenesis, leading to the inhibition of tumor cell proliferation and metastasis.
